GNA13: innate immunity interactions
Curated in InnateDB. Organism: Homo sapiens.

- IRF8 interacts with GNA13 (physical association; GNA13 dna). chromatin immunoprecipitation assay, B cell, diffuse large B-cell lymphoma cell, PMID 22096565